MNXR130013: alcohol dehydrogenase

Reaction: NADH + acetophenone + H(+) = 1-phenylethanol + NAD(+)
Mass and charge balanced.
Compounds:
- NADH (MNXM10; chebi:57945), C21H27N7O14P2, charge -2, SMILES NC(=O)C1=CN([C@@H]2O[C@H](COP(=O)([O-])OP(=O)([O-])OC[C@H]3O[C@@H](N4C=NC5=C4N=CN=C5N)[C@H](O)[C@@H]3O)[C@@H](O)[C@H]2O)C=CC1
- acetophenone (MNXM1719; chebi:27632), C8H8O, charge 0, SMILES CC(=O)C1=CC=CC=C1
- H(+) (MNXM1; mnx:PROTON), H, charge 1, SMILES [H+]
- 1-phenylethanol (MNXM4946; chebi:669), C8H10O, charge 0, SMILES CC(O)C1=CC=CC=C1
- NAD(+) (MNXM8; chebi:57540), C21H26N7O14P2, charge -1, SMILES NC(=O)C1=CC=C[N+]([C@@H]2O[C@H](COP(=O)([O-])OP(=O)([O-])OC[C@H]3O[C@@H](N4C=NC5=C4N=CN=C5N)[C@H](O)[C@@H]3O)[C@@H](O)[C@H]2O)=C1
EC numbers: 1.1.1.1 (alcohol dehydrogenase)

The same reaction in each source database:
- Rhea 64700: 1-phenylethanol + NAD(+) = acetophenone + NADH + H(+)
- SABIO-RK 10757: NAD+ + 1-Phenylethanol = NADH + H+ + Acetophenone
